HOXC8
Organism: Homo sapiens

Complexes listed under this subunit:
SMAD6-HOXC8 complex: SMAD6, HOXC8 [CORUM, Compleat; PMID 10722652]